Curated chemical-gene interactions, Comparative Toxicogenomics Database
Organism: Mus musculus

Interactions in context:
- the compound inhibits the reaction [Tetrachlorodibenzodioxin results in increased expression of CYP1A1 mRNA] (PMID 38403205)
- the compound promotes the reaction [Tetrachlorodibenzodioxin results in increased expression of and results in increased activity of CYP1A1 protein] (PMID 38403205)
- the compound promotes the reaction [Tetrachlorodibenzodioxin results in increased expression of and results in increased activity of CYP1A2 protein] (PMID 38403205)

Compound: dimethylmonothioarsinic acid (MeSH C518667)
